# CG1544, CG1544 gene product from transcript CG1544-RA (Drosophila melanogaster)

Lipid-related gene in the LIPID MAPS Proteome Database (LMP009113). Gene ID 43689. UniProt Q9VA02.

Synonyms: Dmel\CG1544
Alternate names: CG1544; CG1544-PA
Map Location: 100B5-100B5
EC Number: 1.2.4.2
Catalytic Activity: 2-oxoglutarate + [dihydrolipoyllysine-residue succinyltransferase] lipoyllysine = [dihydrolipoyllysine-residue succinyltransferase] S-succinyldihydrolipoyllysine + CO(2).
Cofactor: Name=thiamine diphosphate; Xref=ChEBI:CHEBI:58937; Evidence={ECO:0000250};
Function: The 2-oxoglutarate dehydrogenase complex catalyzes the overall conversion of 2-oxoglutarate to succinyl-CoA and CO(2). It contains multiple copies of three enzymatic components: 2- oxoglutarate dehydrogenase (E1), dihydrolipoamide succinyltransferase (E2) and lipoamide dehydrogenase (E3) (By similarity). {ECO:0000250}.
Similarity: Belongs to the alpha-ketoglutarate dehydrogenase family. {ECO:0000305}.
Subcellular Location: Mitochondrion {ECO:0000305}.
GO function: oxoglutarate dehydrogenase (succinyl-transferring) activity (ISS); thiamine pyrophosphate binding (IEA)
GO process: generation of precursor metabolites and energy (ISS); glycolytic process (IEA); tricarboxylic acid cycle (IEA)
GO component: mitochondrial membrane (ISS)
Domains: 2-oxoglutarate dehydrogenase E1 component; Dehydrogenase, E1 component; Thiamin diphosphate-binding fold; Transketolase-like, pyrimidine-binding domain